MNXR170287: reaction in the MetaNetX namespace

Reaction: H(+) + pentanoate + 1-octadecanoyl-sn-glycero-3-phosphocholine = 1-octadecanoyl-2-pentanoyl-sn-glycero-3-phosphocholine + H2O
Mass and charge balanced.

The same reaction in each source database:
- Rhea 54460: 1-octadecanoyl-2-pentanoyl-sn-glycero-3-phosphocholine + H2O = pentanoate + 1-octadecanoyl-sn-glycero-3-phosphocholine + H(+)
